L-glutamate and L-glutamine biosynthesis (MetaCyc pathway)

7 reactions in ModelSEED biochemistry, ordered through shared intermediates.

1. NAD + 2 L-Glutamate <=> NADH + 2-Oxoglutarate + L-Glutamine + H+
  L-glutamate:NAD+ oxidoreductase (transaminating), rxn00069; EC 1.4.1.14; dG'0 11.6 +/- 1.6 kcal/mol (dGPredictor)
2. NADP + 2 L-Glutamate <=> NADPH + 2-Oxoglutarate + L-Glutamine + H+
  L-Glutamate:NADP+ oxidoreductase (transaminating), rxn00085; EC 1.4.1.13; dG'0 11.6 +/- 1.6 kcal/mol (dGPredictor)
3. H2O + NAD + L-Glutamate <=> NADH + NH3 + 2-Oxoglutarate + H+
  L-glutamate:NAD+ oxidoreductase (deaminating), rxn00182; EC 1.4.1.2, 1.4.1.3, 1.4.1.4; dG'0 8.2 +/- 1.5 kcal/mol (openTECR)
4. H2O + NADP + L-Glutamate <=> NADPH + NH3 + 2-Oxoglutarate + H+
  L-Glutamate:NADP+ oxidoreductase (deaminating), rxn00184; EC 1.4.1.3, 1.4.1.4; dG'0 8.4 +/- 0.6 kcal/mol (openTECR)
5. ATP + NH3 + L-Glutamate <=> ADP + Phosphate + L-Glutamine + H+
  L-Glutamate:ammonia ligase (ADP-forming), rxn00187; EC 6.3.1.2; dG'0 -4.1 +/- 0.6 kcal/mol (openTECR)
6. H2O + L-Glutamate + NAD-P-OR-NOP <=> NH3 + 2-Oxoglutarate + H+ + NADH-P-OR-NOP
  glutamate dehydrogenase [NAD(P)+], rxn19826; EC 1.4.1.3
7. 2 L-Glutamate + 2 Oxidized-ferredoxins <=> 2-Oxoglutarate + L-Glutamine + 2 H+ + 2 Reduced-ferredoxins
  ferredoxin-dependent glutamate synthase, rxn19828; EC 1.4.7.1

Classes: L-glutamate Biosynthesis; L-glutamine Biosynthesis; Proteinogenic Amino Acid Biosynthesis; Amino Acid Biosynthesis; Metabolic Clusters; Degradation/Utilization/Assimilation

Contains: ammonia assimilation cycle I; ammonia assimilation cycle II; ammonia assimilation cycle III; L-glutamate biosynthesis I; L-glutamate biosynthesis II; L-glutamate biosynthesis III; L-glutamate biosynthesis IV; L-glutamate biosynthesis V; L-glutamate degradation I; L-glutamate degradation X; L-glutamine biosynthesis I; L-glutamine degradation II; superpathway of ammonia assimilation (plants)